The Mitotic Driver, Wtf (Wtf) Family (TC 9.B.459)
=================================================

Transporter Classification Database family. Class 9: Incompletely Characterized Transport Systems; subclass 9.B: Putative transport proteins. 4 transport systems.

9.B.459.1.1  Meiotic driver Wtf4 of 337 aas and 7 TMSs. (see family description for details.)
  Example: Wtf4 of Schizosaccharomyces kambucha
  Protein: A0A218N034.1 - WTF4_SCHKA RecName: Full=Meiotic driver wtf4 - Schizosaccharomyces kambucha - 7 TMS

9.B.459.1.2  Meiotic drive suppressor Wtf23 of 336 aas and 6 or 7 TMSs.
  Example: Wft23 of Schizosaccharomyces pombe
  Protein: A0A482AU60.1 - WTF23_SCHKA RecName: Full=Meiotic drive suppressor wtf23 - Schizosaccharomyces kambucha - 6 TMS

9.B.459.1.3  Mitotic driver, Wtf of 260 aas and 5 TMSs. It is probably an incomplete sequence.
  Example: Wtf of Schizosaccharomyces osmophilus
  Protein: XP_056037154.1 - wtf meiotic driver - Schizosaccharomyces osmophilus - 5 TMS

9.B.459.1.4  Wtf mitotic driver of 263 aas and 4 TMSs; it's probably truncated.
  Example: Wtf if Schizosaccharomyces osmophilus
  Protein: XP_056038692.1 - wtf meiotic driver - Schizosaccharomyces osmophilus - 4 TMS